Pathway figure: CO2 sensing and CO2 regulation of stomatal conductance: advances and open questions
Paper: CO2 sensing and CO2 regulation of stomatal conductance: advances and open questions. Cawas Engineer, et al. Trends Plant Sci. ;21(1):16-30. PMC4707055, F2
Possible Homo sapiens genes, matched automatically to the figure's text: ABI1, CA1, CA4

Caption: (A) A simplified model for carbon dioxide and abscisic acid (ABA) signal transduction pathways in guard cells that mediate stomatal closure. The current model involves the enzymatic function of the carbonic anhydrases CA1 and CA4 with bicarbonate ions as intermediary signaling molecule. Downstream calcium, protein kinases, and ion channels are required for the stomatal closure response to CO2. Note that amplifying signals from the mesophyll [, ] are not shown here for simplicity (see text for details). Different pathway components are color-coded for ease of viewing: ABA genes = green; CO2 genes = brown; kinases = purple; channels = blue. Abbreviations: ABA = Abscisic acid; PYR/RCAR = ABA receptors; CO2 = carbon dioxide; CA = carbonic anhydrase; HCO3− = bicarbonate Ca = calcium; ABI1 = protein phosphatase 2C. (B) The rate of cytosolic calcium transient production in guard cells of the Arabidopsis thaliana Col-0 ecotype are not significantly modulated by the CO2 concentration, in contrast to the Ler ecotype. Cytosolic calcium transients in guard cells pre-exposed to low CO2, switched to high CO2, then returned to low CO2, at the indicated concentrations. Buffer composition was 10 mM KCl/50 mM CaCl2/10 mM Mes·Tris, pH 6.15. Data are the means of n=27 guard cells ±SE.
